Salmonella enterica serotype O:18 O antigen biosynthesis (MetaCyc pathway; reactions matched in BKMS-react)

- UDP-N-acetylglucosamine-undecaprenyl-phosphate N-acetylglucosaminephosphotransferase (EC 2.7.8.33) [Escherichia coli K-12 wecA; Bacillus subtilis subsp. subtilis str. 168 tagO]: UDP-N-acetyl-alpha-D-glucosamine + ditrans,octacis-undecaprenyl phosphate = UMP + N-acetyl-alpha-D-glucosaminyl-diphospho-ditrans,octacis-undecaprenol
   note: natural substrates
   ids: KEGG R08856; MetaCyc GLCNACPTRANS-RXN; BRENDA BR49478
-  (EC 2.4.1): GDP-alpha-D-mannose + alpha-D-GalNAc-PP-Und = GDP + beta-D-Man-(1rarr3)-alpha-D-GalNAc-diphospho-ditrans,octacis-undecaprenol + H+
   note: natural substrates
   ids: MetaCyc RXN-21936
-  (EC 2.4.1): GDP-alpha-D-mannose + beta-D-Man-(1rarr3)-alpha-D-GalNAc-diphospho-ditrans,octacis-undecaprenol = GDP + alpha-D-Man-(1rarr2)-beta-D-Man-(1rarr3)-alpha-D-GalNAc-PP-Und + H+
   note: natural substrates
   ids: MetaCyc RXN-21937
-  (EC 2.4.1): GDP-alpha-D-mannose + alpha-D-Man-(1rarr2)-beta-D-Man-(1rarr3)-alpha-D-GalNAc-PP-Und = GDP + alpha-D-Man-(1rarr2)-alpha-D-Man-(1rarr2)-beta-D-Man-(1rarr3)-alpha-D-GalNAc-diphospho-ditrans,octacis-undecaprenol + H+
   note: natural substrates
   ids: MetaCyc RXN-21938
- N-acetyl-alpha-D-glucosaminyl-diphospho-ditrans,octacis-undecaprenol 4-epimerase (EC 5.1.3.26): N-acetyl-alpha-D-glucosaminyl-diphospho-ditrans,octacis-undecaprenol = N-acetyl-alpha-D-galactosaminyl-diphospho-ditrans,octacis-undecaprenol
   note: natural substrates
   ids: MetaCyc RXN-14572; BRENDA BR50723
-  (EC 2.4.99): alpha-D-Man-(1rarr2)-alpha-D-Man-(1rarr2)-beta-D-Man-(1rarr3)-alpha-D-GalNAc-diphospho-ditrans,octacis-undecaprenol = Salmonella enterica serotype O:18 O antigen + di-trans,octa-cis-undecaprenyl diphosphate + H+
   note: natural substrates, protein
   ids: MetaCyc RXN-22053
- no enzyme assigned: alpha-D-Man-(1rarr2)-alpha-D-Man-(1rarr2)-beta-D-Man-(1rarr3)-alpha-D-GalNAc-diphospho-ditrans,octacis-undecaprenol + H+ = alpha-D-Man-(1rarr2)-alpha-D-Man-(1rarr2)-beta-D-Man-(1rarr3)-alpha-D-GalNAc-diphospho-ditrans,octacis-undecaprenol + H+
   note: natural substrates
   ids: MetaCyc TRANS-RXN-439
Gene names in square brackets are Swiss-Prot proteins with that EC number.